CoA Biosynthesis in Homo sapiens
Subsystem of Bordbar2011_TissueSpecific-Myocyte_MetablicNetwork (BioModels MODEL1111070002), a genome-scale metabolic model of Homo sapiens. It holds 6 reactions and 15 genes.

1. pantothenate kinase (PNTK), EC 2.7.1.33
   ATP + (R)-Pantothenate → D-4'-Phosphopantothenate + ADP + H+  (cytoplasm)
   Genes: NM_153640.2 or NM_024594.2 or NM_024960.4 or NM_018216.1 or NM_148977.1 or NM_138316.2 or NM_148978.1

2. phosphopantothenate-cysteine ligase (PPNCL), EC 6.3.2.5
   D-4'-Phosphopantothenate + CTP + L-Cysteine → N-((R)-4-Phosphopantothenoyl)-L-cysteine + CDP + H+ + Phosphate  (cytoplasm)
   Genes: NM_024664.2 or NM_001077447.1

3. phosphopantothenoylcysteine decarboxylase (PPCDC), EC 4.1.1.36
   N-((R)-4-Phosphopantothenoyl)-L-cysteine + H+ → CO2 + Pantetheine 4'-phosphate  (cytoplasm)
   Genes: NM_021823.3

4. pantetheine-phosphate adenylyltransferase (PTPAT)
   ATP + H+ + Pantetheine 4'-phosphate ⇌ Dephospho-CoA + Diphosphate  (cytoplasm)
   Genes: NM_001042529.1 or NM_001042532.1 or NM_001042530.1 or NM_001042531.1 or NM_025233.4

5. dephospho-CoA kinase (DPCOAK), EC 2.7.1.24
   ATP + Dephospho-CoA → ADP + CoA + H+  (cytoplasm)
   Genes: NM_001042529.1 or NM_001042532.1 or NM_001042530.1 or NM_001042531.1 or NM_025233.4

6. phosphopantothenate-cysteine ligase (PPNCL3), EC 6.3.2, 6.3.2.5
   D-4'-Phosphopantothenate + ATP + L-Cysteine → N-((R)-4-Phosphopantothenoyl)-L-cysteine + AMP + H+ + Diphosphate  (cytoplasm)
   Genes: NM_001077447.1 or NM_024664.2

Genes: NM_001042529.1, NM_001042532.1, NM_001042530.1, NM_001042531.1, NM_025233.4, NM_153640.2, NM_024594.2, NM_024960.4, NM_018216.1, NM_148977.1, NM_138316.2, NM_148978.1, NM_021823.3, NM_024664.2, NM_001077447.1